MNXR194496: reaction in the MetaNetX namespace

Reaction: 4-amino-2-methyl-5-(phosphooxymethyl)pyrimidine (MNXM1104391) + L-lysyl-[4-amino-5-hydroxymethyl-2-methylpyrimidine phosphate synthase] (MNXM1135032) + (2S)-2-amino-5-hydroxy-4-oxopentanoyl-[4-amino-5-hydroxymethyl-2-methylpyrimidine phosphate synthase] (MNXM1135034) + 3-oxopropanoate (MNXM1368841) + 2 Fe(2+) (MNXM1370983) = N(6)-(pyridoxal phosphate)-L-lysyl-[4-amino-5-hydroxymethyl-2-methylpyrimidine phosphate synthase] (MNXM1135031) + L-histidyl-[4-amino-5-hydroxymethyl-2-methylpyrimidine phosphate synthase] (MNXM1135033) + 2 Fe(3+) (MNXM1370984) + 4 H2O (WATER)
Not balanced or not checked.

The same reaction in each source database:
- Rhea 65756: N(6)-(pyridoxal phosphate)-L-lysyl-[4-amino-5-hydroxymethyl-2-methylpyrimidine phosphate synthase] + L-histidyl-[4-amino-5-hydroxymethyl-2-methylpyrimidine phosphate synthase] + 2 Fe(3+) + 4 H2O = L-lysyl-[4-amino-5-hydroxymethyl-2-methylpyrimidine phosphate synthase] + (2S)-2-amino-5-hydroxy-4-oxopentanoyl-[4-amino-5-hydroxymethyl-2-methylpyrimidine phosphate synthase] + 4-amino-2-methyl-5-(phosphooxymethyl)pyrimidine + 3-oxopropanoate + 2 Fe(2+) + 2 H(+)
